Cobalamin regulon
Bacillus cereus ATCC 14579, RegPrecise 3

Biological process: Cobalamin biosynthesis
Effector: Adenosylcobalamin
Regulator family: RF00174
Regulog: Cobalamin - Bacillales
Regulator type: RNA regulatory element
Size: 1 genes in 1 operons
Method: comparative genomics reconstruction; positions are relative to the first gene's start codon

Regulated operons:
Operon metE
  Element: CTTTCAAAAGGAAAA... at -315 (score 114.9)
  metE (BC4003): 5-methyltetrahydropteroyltriglutamate--homocysteine methyltransferase (EC 2.1.1.14)
